# Tmem55b, transmembrane protein 55b (Mus musculus)

Lipid-related gene in the LIPID MAPS Proteome Database (LMP004883). Gene ID 219024. UniProt Q3TWL2.

Synonyms: BC039161
Alternate names: type 1 phosphatidylinositol 4,5-bisphosphate 4-phosphatase; ptdIns-4,5-P2 4-Ptase I; type 1 PtdIns-4,5-P2 4-Ptase; PtdIns-4,5-P(2) 4-phosphatase type I; type I phosphatidylinositol 4,5-bisphosphate 4-phosphatase
Map Location: 14 C1 14
EC Number: 3.1.3.78
Catalytic Activity: 1-phosphatidyl-1D-myo-inositol 4,5- bisphosphate + H(2)O = 1-phosphatidyl-1D-myo-inositol 5-phosphate + phosphate.
Catalytic Activity: 1-phosphatidyl-myo-inositol 4,5-bisphosphate + H(2)O = 1-phosphatidyl-1D-myo-inositol 5-phosphate + phosphate.
Function: Catalyzes the hydrolysis of the 4-position phosphate of phosphatidylinositol 4,5-bisphosphate. Does not hydrolyze phosphatidylinositol 3,4,5-trisphosphate, phosphatidylinositol 3,4-bisphosphate, inositol 3,5-bisphosphate, inositol 3,4- bisphosphate, phosphatidylinositol 5-monophosphate, phosphatidylinositol 4-monophosphate and phosphatidylinositol 3- monophosphate (By similarity). {ECO:0000250}.
Subcellular Location: Late endosome membrane {ECO:0000250}; Multi- pass membrane protein {ECO:0000250}. Lysosome membrane {ECO:0000250}; Multi-pass membrane protein {ECO:0000250}.
BioCyc pathways: D-myo-inositol-5-phosphate metabolism; metabolism
GO function: hydrolase activity (IEA)
GO component: endosome (IEA); integral component of membrane (IEA); lysosome (IEA)
Domains: Transmembrane_protein_55A/B